ABHD6 (Homo sapiens): relations recorded in HumanCyc
Pathway Commons derived these pairs by rule from the database's reactions. Any PMIDs belong to those reactions, and may not test the pair.

ABHD6 catalyses a step that precedes the step catalysed by GK [PMID 9719371, 15845384, 21418147, 22969151]; GK2 [PMID 15845384, 21418147, 22969151]; GK3 [PMID 15845384, 21418147, 22969151]; GK5.
ABHD6 controls consumption of 1-acyl-sn-glycerol.
ABHD6 controls production of fatty acid; glycerol [PMID 21418147, 22969151].